# (Gal)4 (GalNAc)1 (GlcNAc)4 (LFuc)2 (Neu5Ac)1
KEGG glycan G04027

Properties
  Mass: 2266.1
  Composition: (Gal)4 (GalNAc)1 (GlcNAc)4 (LFuc)2 (Neu5Ac)1

Cross-references
  CCSD
  GlyTouCan: G83192EO
  JCGGDB: JCGG-STR010648
